Relations between molecules in a Homo sapiens pathway from PathBank.
The pairs below are inferred automatically from reactions and complexes. Any citations are for those, not for the pair itself.

- Each of ABCB1, ABCC1, ABCC2 controls transport of the chemical vindesine.

Genes (3): ABCB1, ABCC1, ABCC2
Small molecules (1): vindesine

Pathway: Vindesine Action Pathway